EC 3.4.22.56: caspase-3 (BRENDA) (part 10 of 13)
Reaction: strict requirement for an Asp residue at positions P1 and P4. It has a preferred cleavage sequence of Asp-Xaa-Xaa-Asp-/- with a hydrophobic amino-acid residue at P2 and a hydrophilic amino-acid residue at P3, although Val or Ala are also accepted at this position

KM (continued):
- 0.25 mM for acetyl-VEID-4-nitroanilide (pH 7.5, 30°C); Homo sapiens [Talanian 1997]
- 0.37 mM for acetyl-YEVD-4-nitroanilide (pH 7.5, 30°C); Homo sapiens [Talanian 1997]
- 0.51 mM for acetyl-VQVD-4-nitroanilide (pH 7.5, 30°C); Homo sapiens [Talanian 1997]
- 1.6 mM for acetyl-L-Asp-L-Met-L-Gln-L-Asp-4-nitroanilide (pH 7.5, 22°C); Homo sapiens [Fang 2006]
- 10.4 mM for acetyl-DEVD-7-amido-4-methylcoumarin (pH 7.4, presence of 5 mM dithiothreitol); Homo sapiens [Okun 2006]
- 10.7 mM for acetyl-DEVD-7-amido-4-methylcoumarin (pH 7.4); Homo sapiens [Okun 2006]
- 29 mM for acetyl-YVAD-4-nitroanilide (pH 7.5, 30°C); Homo sapiens [Talanian 1997]
- 5.6 mM for acetyl-DEVD-7-amido-4-methylcoumarin (pH 7.4, presence of 5 mM 2-mercaptoethanol); Homo sapiens [Okun 2006]

kcat:
- 0.0083 s-1 for N-(5(6)-carboxyfluoresceinyl)-6-aminohexanoyl-Asp-Gly-Val-Asp-6-aminohexanoyl-N6-[methyl red]-Lys-[N-(6-aminohexyl)-Gly]8-N2-(6-aminohexyl)-Gly-NH2 (pH and temperature not specified in the publication); Homo sapiens [Perez-Lopez 2016]
- 0.00917 s-1 for N-(5(6)-carboxyfluoresceinyl)-6-aminohexanoyl-Asp-Gly-Pro-Asp-6-aminohexanoyl-N6-[methyl red]-Lys-[N-(6-aminohexyl)-Gly]8-N2-(6-aminohexyl)-Gly-NH2 (pH and temperature not specified in the publication); Homo sapiens [Perez-Lopez 2016]
- 0.013 s-1 for N-(5(6)-carboxyfluoresceinyl)-6-aminohexanoyl-Asp-Asn-Val-Asp-6-aminohexanoyl-N6-[methyl red]-Lys-[N-(6-aminohexyl)-Gly]8-N2-(6-aminohexyl)-Gly-NH2 (pH and temperature not specified in the publication); Homo sapiens [Perez-Lopez 2016]
- 0.015 s-1 for N-(5(6)-carboxyfluoresceinyl)-6-aminohexanoyl-Asp-Glu-Val-Asp-6-aminohexanoyl-N6-[methyl red]-Lys-[N-(6-aminohexyl)-Gly]8-N2-(6-aminohexyl)-Gly-NH2 (pH and temperature not specified in the publication); Homo sapiens [Perez-Lopez 2016]
- 0.015 s-1 for N-(5(6)-carboxyfluoresceinyl)-6-aminohexanoyl-Asp-Leu-Val-Asp-6-aminohexanoyl-N6-[methyl red]-Lys-[N-(6-aminohexyl)-Gly]8-N2-(6-aminohexyl)-Gly-NH2 (pH and temperature not specified in the publication); Homo sapiens [Perez-Lopez 2016]
- 0.017 s-1 for N-(5(6)-carboxyfluoresceinyl)-6-aminohexanoyl-Asp-Asn-Pro-Asp-6-aminohexanoyl-N6-[methyl red]-Lys-[N-(6-aminohexyl)-Gly]8-N2-(6-aminohexyl)-Gly-NH2 (pH and temperature not specified in the publication); Homo sapiens [Perez-Lopez 2016]
- 0.0183 s-1 for N-(5(6)-carboxyfluoresceinyl)-6-aminohexanoyl-Asp-Ala-Val-Asp-6-aminohexanoyl-N6-[methyl red]-Lys-[N-(6-aminohexyl)-Gly]8-N2-(6-aminohexyl)-Gly-NH2 (pH and temperature not specified in the publication); Homo sapiens [Perez-Lopez 2016]
- 0.0217 s-1 for N-(5(6)-carboxyfluoresceinyl)-6-aminohexanoyl-Asp-Ala-Pro-Asp-6-aminohexanoyl-N6-[methyl red]-Lys-[N-(6-aminohexyl)-Gly]8-N2-(6-aminohexyl)-Gly-NH2 (pH and temperature not specified in the publication); Homo sapiens [Perez-Lopez 2016]
- 0.023 s-1 for N-(5(6)-carboxyfluoresceinyl)-6-aminohexanoyl-Asp-Leu-Pro-Asp-6-aminohexanoyl-N6-[methyl red]-Lys-[N-(6-aminohexyl)-Gly]8-N2-(6-aminohexyl)-Gly-NH2 (pH and temperature not specified in the publication); Homo sapiens [Perez-Lopez 2016]
- 0.023 s-1 for N-(5(6)-carboxyfluoresceinyl)-6-aminohexanoyl-Asp-Val-Val-Asp-6-aminohexanoyl-N6-[methyl red]-Lys-[N-(6-aminohexyl)-Gly]8-N2-(6-aminohexyl)-Gly-NH2 (pH and temperature not specified in the publication); Homo sapiens [Perez-Lopez 2016]
- 0.028 s-1 for N-(5(6)-carboxyfluoresceinyl)-6-aminohexanoyl-Asp-Val-Pro-Asp-6-aminohexanoyl-N6-[methyl red]-Lys-[N-(6-aminohexyl)-Gly]8-N2-(6-aminohexyl)-Gly-NH2 (pH and temperature not specified in the publication); Homo sapiens [Perez-Lopez 2016]
- 0.03-0.55 s-1 for benzoyl-L-Asp-L-Glu-L-Val-L-Asp-7-amido-4-methylcoumarin (wild-type, pH 7.2, 37°C); Homo sapiens [Ganesan 2006a]
- 0.06 s-1 for benzoyl-L-Asp-L-Glu-L-Val-L-Asp-7-amido-4-methylcoumarin (mutant DELTA176-181, pH 4.75, 37°C); Homo sapiens [Ganesan 2006a]
- 0.08 s-1 for acetyl-L-Asp-L-Glu-L-Val-L-Asp-7-amido-4-methylcoumarin (mutant DELTA176-181, pH 4.75, 37°C); Homo sapiens [Ganesan 2006a]
- 0.16 s-1 for benzoyl-L-Asp-L-Glu-L-Val-L-Asp-7-amido-4-methylcoumarin (wild-type, pH 4.75, 37°C); Homo sapiens [Ganesan 2006a]
- 0.33 s-1 for acetyl-L-Asp-L-Glu-L-Val-L-Asp-7-amido-4-methylcoumarin (wild-type, pH 4.75, 37°C); Homo sapiens [Ganesan 2006a]
- 0.8 s-1 for acetyl-L-Val-L-Asp-L-Val-L-Ala-L-Asp-4-nitroanilide (pH 7.5, 22°C); Homo sapiens [Fang 2006]
- 0.84 s-1 for acetyl-L-Leu-L-Asp-L-Val-L-Ala-L-Asp-4-nitroanilide (pH 7.5, 22°C); Homo sapiens [Fang 2006]
- 0.88 s-1 for acetyl-L-Asp-L-Glu-L-Val-L-Asp-4-nitroanilide (pH 7.5, 22°C); Homo sapiens [Fang 2006]
- 0.9 s-1 for acetyl-L-Asp-L-Val-L-Ala-L-Asp-4-nitroanilide (pH 7.5, 22°C); Homo sapiens [Fang 2006]
- 1.1 s-1 for benzoyl-L-Asp-L-Glu-L-Val-L-Asp-7-amido-4-methylcoumarin (mutant D179A, pH 4.75, 37°C); Homo sapiens [Ganesan 2006a]
- 1.1 s-1 for benzoyl-L-Asp-L-Glu-L-Val-L-Asp-7-amido-4-methylcoumarin (mutant D179A, pH 7.2, 37°C); Homo sapiens [Ganesan 2006a]
- 1.37 s-1 for acetyl-L-Asp-L-Glu-L-Val-L-Asp-7-amido-4-methylcoumarin (mutant D179A, pH 4.75, 37°C); Homo sapiens [Ganesan 2006a]
- 1.43 s-1 for benzoyl-L-Asp-L-Glu-L-Val-L-Asp-7-amido-4-methylcoumarin (mutant DELTA176-181, pH 7.2, 37°C); Homo sapiens [Ganesan 2006a]
- 1.54 s-1 for acetyl-L-Asp-L-Glu-L-Val-L-Asp-7-amido-4-methylcoumarin (mutant DELTA176-181, pH 7.2, 37°C); Homo sapiens [Ganesan 2006a]
- 14 s-1 for acetyl-DEVD-7-amido-4-methylcoumarin (pH 7.5); Homo sapiens [Garcia-Calvo 1999]
- 19.04 s-1 for benzoyl-L-Asp-L-Glu-L-Val-L-Asp-7-amido-4-methylcoumarin (mutant D179A, pH 7.2, 37°C); Homo sapiens [Ganesan 2006a]
- 19.56 s-1 for acetyl-L-Asp-L-Glu-L-Val-L-Asp-7-amido-4-methylcoumarin (mutant D179A, pH 7.2, 37°C); Homo sapiens [Ganesan 2006a]
- 3.5 s-1 for acetyl-L-Asp-L-Glu-L-Val-L-Asp-7-amido-4-methylcoumarin (mutant D179A, pH 7.2, 37°C); Homo sapiens [Ganesan 2006a]
- 3.5 s-1 for acetyl-L-Asp-L-Met-L-Gln-L-Asp-4-nitroanilide (pH 7.5, 22°C); Homo sapiens [Fang 2006]
- 6.01 s-1 for acetyl-L-Asp-L-Glu-L-Val-L-Asp-7-amido-4-methylcoumarin (wild-type, pH 7.2, 37°C); Homo sapiens [Ganesan 2006a]
- 7.08 s-1 for benzoyl-L-Asp-L-Glu-L-Val-L-Asp-7-amido-4-methylcoumarin (wild-type, pH 7.2, 37°C); Homo sapiens [Ganesan 2006a]
- 9.1 s-1 for acetyl-DEVD-7-amido-4-methylcoumarin (pH 7.0); Homo sapiens [Garcia-Calvo 1999]
- for acetyl-L-Asp-L-Glu-L-Val-L-Asp-7-amido-4-methylcoumarin (wild-type, pH 7.2, 37°C); Homo sapiens [Ganesan 2006a]

kcat/KM:
- 11.7 mM-1 s-1 for N-(5(6)-carboxyfluoresceinyl)-6-aminohexanoyl-Asp-Ala-Val-Asp-6-aminohexanoyl-N6-[methyl red]-Lys-[N-(6-aminohexyl)-Gly]8-N2-(6-aminohexyl)-Gly-NH2 (pH and temperature not specified in the publication); Homo sapiens [Perez-Lopez 2016]
- 13.3 mM-1 s-1 for N-(5(6)-carboxyfluoresceinyl)-6-aminohexanoyl-Asp-Gly-Pro-Asp-6-aminohexanoyl-N6-[methyl red]-Lys-[N-(6-aminohexyl)-Gly]8-N2-(6-aminohexyl)-Gly-NH2 (pH and temperature not specified in the publication); Homo sapiens [Perez-Lopez 2016]
- 13.3 mM-1 s-1 for N-(5(6)-carboxyfluoresceinyl)-6-aminohexanoyl-Asp-Val-Val-Asp-6-aminohexanoyl-N6-[methyl red]-Lys-[N-(6-aminohexyl)-Gly]8-N2-(6-aminohexyl)-Gly-NH2 (pH and temperature not specified in the publication); Homo sapiens [Perez-Lopez 2016]
- 135 mM-1 s-1 for N-(5(6)-carboxyfluoresceinyl)-6-aminohexanoyl-Asp-Val-Pro-Asp-6-aminohexanoyl-N6-[methyl red]-Lys-[N-(6-aminohexyl)-Gly]8-N2-(6-aminohexyl)-Gly-NH2 (pH and temperature not specified in the publication); Homo sapiens [Perez-Lopez 2016]
- 20 mM-1 s-1 for N-(5(6)-carboxyfluoresceinyl)-6-aminohexanoyl-Asp-Asn-Pro-Asp-6-aminohexanoyl-N6-[methyl red]-Lys-[N-(6-aminohexyl)-Gly]8-N2-(6-aminohexyl)-Gly-NH2 (pH and temperature not specified in the publication); Homo sapiens [Perez-Lopez 2016]
- 20 mM-1 s-1 for N-(5(6)-carboxyfluoresceinyl)-6-aminohexanoyl-Asp-Leu-Val-Asp-6-aminohexanoyl-N6-[methyl red]-Lys-[N-(6-aminohexyl)-Gly]8-N2-(6-aminohexyl)-Gly-NH2 (pH and temperature not specified in the publication); Homo sapiens [Perez-Lopez 2016]
- 25 mM-1 s-1 for N-(5(6)-carboxyfluoresceinyl)-6-aminohexanoyl-Asp-Glu-Val-Asp-6-aminohexanoyl-N6-[methyl red]-Lys-[N-(6-aminohexyl)-Gly]8-N2-(6-aminohexyl)-Gly-NH2 (pH and temperature not specified in the publication); Homo sapiens [Perez-Lopez 2016]
- 28.3 mM-1 s-1 for N-(5(6)-carboxyfluoresceinyl)-6-aminohexanoyl-Asp-Gly-Val-Asp-6-aminohexanoyl-N6-[methyl red]-Lys-[N-(6-aminohexyl)-Gly]8-N2-(6-aminohexyl)-Gly-NH2 (pH and temperature not specified in the publication); Homo sapiens [Perez-Lopez 2016]
- 33.3 mM-1 s-1 for N-(5(6)-carboxyfluoresceinyl)-6-aminohexanoyl-Asp-Asn-Val-Asp-6-aminohexanoyl-N6-[methyl red]-Lys-[N-(6-aminohexyl)-Gly]8-N2-(6-aminohexyl)-Gly-NH2 (pH and temperature not specified in the publication); Homo sapiens [Perez-Lopez 2016]
- 56.7 mM-1 s-1 for N-(5(6)-carboxyfluoresceinyl)-6-aminohexanoyl-Asp-Ala-Pro-Asp-6-aminohexanoyl-N6-[methyl red]-Lys-[N-(6-aminohexyl)-Gly]8-N2-(6-aminohexyl)-Gly-NH2 (pH and temperature not specified in the publication); Homo sapiens [Perez-Lopez 2016]
- 96.7 mM-1 s-1 for N-(5(6)-carboxyfluoresceinyl)-6-aminohexanoyl-Asp-Leu-Pro-Asp-6-aminohexanoyl-N6-[methyl red]-Lys-[N-(6-aminohexyl)-Gly]8-N2-(6-aminohexyl)-Gly-NH2 (pH and temperature not specified in the publication); Homo sapiens [Perez-Lopez 2016]

Specific activity:
- activities in KB, SCC25 and OEC-M1 cells in presence and absence of tripolide; Homo sapiens [Chen 2009b]
- activity in HeLa cells; Homo sapiens [Shen 2008]
- caspase-3 activity in Semliki Forest virus-infected cells, overview; Mus musculus [Barry 2009]
- caspase-3 activity in healthy hippocampus, hippocampus after 8 min of transient forebrain ischemia, and after 3 days of reperfusion, overview; Rattus norvegicus [Danielisova 2009]
- relative caspase-3 activity in nectrin-1-expressing and nectrin-1-deficient lung cancer cells, overview; Homo sapiens [Delloye-Bourgeois 2009]

Function:
- active caspase-3 does not colocalize with internalized TNF-R1 receptosomes; Homo sapiens [Edelmann 2011]
- tichothecin induces apoptosis of HepG2 cells via caspase-9 mediated activation of the mitochondrial death pathway. Trichothecin increases caspase-9 expression and caspase-3 activity; Homo sapiens [Du 2012]
- evolution (caspase-3 is an executioner caspase); Homo sapiens [Wang 2010a]
- evolution (caspases-3 is a member of the cysteine-aspartic acid protease (caspase) family, fish caspase-3 subgroup. Lyccasp3 exhibits a conserved caspase-3 architecture including a prodomain, a large subunit and a small subunit. Several residues critical in the caspase-3 catalytic centre and binding pocket, as well as the active-site pentapeptide motif Q172ACRG176, are present in the deduced Lyccasp3 sequence, phylogenetic tree, overview); Larimichthys crocea [Li 2011]
- malfunction (caspase-3-specific inhibition augments RANKL-induced osteoclast differentiation in RAW264 cells and mouse bone marrow macrophages); Mus musculus [Katao 2014]
- malfunction (in mice with a muscle wasting condition, chronic kidney disease, occurs cleavage of subunits Rpt2 and Rpt6 and stimulation of proteasome activity); Mus musculus [Wang 2010b]
- malfunction (mutations disrupting the cleavage activity or the p3 recognition site cause a defect in the nuclear entry of active caspase-3); Homo sapiens [Luo 2010]
- metabolism (the intrinsic apoptotic pathway, which is initiated by caspase-9 and executed by caspase-3, is activated during the immune response induced by poly(I:C) or bacterial vaccine in the fish); Larimichthys crocea [Li 2011]
- metabolism (the stage of muscle cell differentiation determines not only the caspase-3-induced subunit cleavage patterns but also the changes in proteasome activity); Mus musculus [Wang 2010b]
- metabolism (tumour necrosis factor, TNF, induced ceramide production by endosomal acid sphingomyelinase, A-SMase, couples to apoptosis signalling via activation of cathepsin D and cleavage of Bid, resulting in caspase-9 and caspase-3 activation); Homo sapiens [Edelmann 2011]
- physiological function (activation of caspase-3 plays an inhibitory role at the late stage of RANKL-induced osteoclast differentiation); Mus musculus [Katao 2014]
- physiological function (caspase 8 is an initiator caspase for caspase 3 during H2O2-induced apoptosis. During H2O2-induced apoptosis, caspase 3 is activated directly through caspase 8 and not through the mitochondriadependent caspase 9 activation); Homo sapiens [Wu 2011]
- physiological function (caspase-3 activates acid sphingomyelinase, i.e. A-SMase, but pro-A-SMase is not a direct substrate for caspase-3); Homo sapiens [Edelmann 2011]
- physiological function (caspase-3 cleaves specific 19 S proteasome subunits in skeletal muscle stimulating proteasome activity. Caspase-3 increases proteasome activity in myotubes but not in myoblasts by cleaving Rpt2 and Rpt6, while in myoblasts, caspase-3 cleaves Rpt5 to decrease proteasome activity, a feed-forward amplification that augments muscle proteolysis in catabolic conditions, overview); Mus musculus [Wang 2010b]
- physiological function (caspase-3 exists in the form of pro-enzyme, and is located predominantly in the cytoplasm of cells. During apoptosis, caspase-3 is cleaved and activated by upstream caspases, and is translocated into the nucleus to cleave its nuclear substrates, resulting in characteristic apoptotic nuclear changes such as DNA fragmentation, chromatin condensation and nuclear disruption); Homo sapiens [Luo 2010]
- physiological function (caspase-3 is involved in normal protein turnover caused by, for example, incident light); Rattus norvegicus [Talebizadeh 2015]
- physiological function (caspase-3 serves as an intracellular immune receptor specific for lipopolysaccharide. The interaction of lipopolysaccharide with CgCaspase-3 specifically inhibits the cell apoptosis induced by CgCaspase-3); Crassostrea gigas [Xu 2016]
- physiological function (cleavage by caspase-3 is a crucial upstream event associated with Tau self-assembly leading to Alzheimer's Disease pathogenesis); Homo sapiens [Sandhu 2017]
- physiological function (compensatory growth and regeneration of skeletal muscle is dependent on the resident stem cell population, satellite cells (SCs). Self-renewal and maintenance of the SC niche is coordinated by the paired-box transcription factor Pax7. Continued expression of this protein inhibits the myoblast differentiation program. Caspase 3 cleavage inactivation of Pax7 is a crucial step for terminating the self-renewal process); Mus musculus [Dick 2015]
- physiological function (the enzyme can exert a caspase executer function during potato-Phytophthora infestans interaction, resulting in the restriction of the pathogen spread during plant-pathogen interaction); Solanum tuberosum [Fernandez 2015]

Expression:
- down-regulated (astaxanthine at 0.1 mM protects PC12 cells from damaging effects of beta-amyloid peptide 25-35 by partially down-regulating the activation of caspase 3); Rattus norvegicus [Chang 2010]
- down-regulated (crude Silybum marianum extract treatments significantly lower activation of procaspase-3 to active caspase-3); Rattus norvegicus [Aghazadeh 2011]
- down-regulated (following prolonged epileptic seizures, a mild as well as a severe insult produces caspase-3-negative necrotic neurons); Rattus norvegicus [Fujikawa 2010]
- down-regulated (serum caspase-3 decreases 5.8 times in rats with human umbilical cord mesenchymal stem cells transplantated via the left carotid artery compared to control groups); Rattus norvegicus [Cao 2010]
- down-regulated (sesamol treatment significantly and dose-dependently inhibits caspase-3 activity in streptozotocin-injected rats); Rattus norvegicus [Chopra 2010]
- up-regulated (0.05 mM lunasin-induced apoptosis increases caspase-3 activity by 77%); Homo sapiens [Dia 2010]
- up-regulated (administration of ethanol induces a transient increase of the expression of caspase-3 which can be partially blocked by the pituitary adenylate cyclase-activating polypeptide); Rattus norvegicus [Botia 2010]
- up-regulated (amifostine increases caspase-3 expression); Rattus norvegicus [Chok 2010]
- up-regulated (caspase-3 activity in gastric mucosa shows 2.5fold increase in non-diabetic rats that receive indomethacin, 3.5fold increase in diabetic indomethacin-treated rats, and 1fold-increase in diabetic telmisartan-treated rats that receive indomethacin as compared to the control group); Rattus norvegicus [Fouad 2010]
- up-regulated (caspase-3 levels are significantly elevated in the diabetic rat sciatic nerve); Rattus norvegicus [Chopra 2010]
- up-regulated (cooperative apoptosis induction by melatonin and doxorubicin is associated with increased expression of caspase 3); Homo sapiens [Fan 2010]
- up-regulated (in contrast to low XIAP expression, the A5-16 strain shows enhanced cleavage of caspase-3 as early as 8 hours post infection with a 6-8fold increase by 12 hours post infection. There is a significant increase in caspase-3 activity (2-3fold) at an early stage of infection (4-8 hours post infection) in mutant strain A5-16-infected cells compared to the A5-13 infection. At 12-18 hours post infection, the caspase-3 activity in A5-13-infected cells increases significantly relative to mock-infected controls); Homo sapiens [Bagchi 2010]
- up-regulated (quick induction fo expression in spleen and kidney by stimulation with either poly(I:C) or inactivated trivalent bacterial vaccine); Larimichthys crocea [Li 2011]
- up-regulated (significant correlation is seen between plasma nitrite/nitrate-concentrations and caspase-3 activity, which is significantly higher in patients with schizophrenia than in controls); Homo sapiens [Djordjevic 2010]
- up-regulated (there is an about 4fold increase of activated caspase-3 expression 4 days after high dose treatment with 100 nM L-arginase in Panc-1 and Hep-3B cells); Homo sapiens [Glazer 2010]

Localisation:
- caspase-3 and its activation is not associated with TNF receptosomes. Neither caspase-3 nor cleaved caspase-3 are present in receptosomes; Homo sapiens [Edelmann 2011]
- co-localization with Fas death domain, FADD; Rattus norvegicus [Guerleyen 2009]
- p3-mediated cleavage activity abrogates the functions of other crm-1-dependent nuclear export signals with low nuclear export signal activity; Homo sapiens [Luo 2010]
- cytoplasm; Homo sapiens, Rattus norvegicus [Chen 2009a, Huang 2008b, Coiras 2008, Chok 2010]
- cytoplasm (pro-enzyme); Homo sapiens [Luo 2010]
- cytosol; Homo sapiens [Zhivotovsky 1999, Erhadt 1997, Deveraux 1998, Park 2008]
- cytosol (the N-termini of activated heavy-membrane-bound and cytoplasmic caspase-3 are slightly different: the heavy membrane caspase-3 begins at Lys14, whereas the cytoplasmic enzyme begins at Ser10); Homo sapiens [Krebs 2000]
- membrane (bound to heavy membrane fraction, the N-termini of activated heavy-membrane-bound and cytoplasmic caspase-3 are slightly different: the heavy membrane caspase-3 begins at Lys14, whereas the cytoplasmic enzyme begins at Ser10); Homo sapiens [Krebs 2000]
- mitochondrion; Homo sapiens, Mus musculus [Zhivotovsky 1999, Bhutia 2009, Wu 2011, Du 2012]
- nucleus (activated enzyme, the enzyme harbors one crm-1-independent nuclear export signal but no nuclear localization signal residing at the small subunit of caspase-3. The nuclear entry of active caspase-3 is not mediated by passive diffusion, but by its p3-recognition-based specific cleavage activity. The p3-mediated cleavage activity abrogates the function of the nuclear localization signal in caspase-3, which is essential for the active caspase-3 to enter into the nucleus); Homo sapiens [Luo 2010]

Source tissue:
- beta-TC3 murine inulinoma cells; Mus musculus [Burkhardt 2006]
- recombinant enzyme; Rattus norvegicus [Chen 2011]
- the MCF-7 human breast carcinoma cell line is caspase-3-deficient because of the deletion of exon 3 in the caspase-3 gene; Homo sapiens [Huang 2008b]
- type I cells generate high levels of caspase-3; Rattus norvegicus [Guerleyen 2009]
- ubiquitous, constitutive expression with varying expression levels from tissue to tissue, real-time PCR expression analysis; Larimichthys crocea [Li 2011]
- 697 cell; Homo sapiens [Erhadt 1997]
- A-375 cell; Homo sapiens [Chen 2009a]
- A-549 cell; Homo sapiens [Jin 2009]
- A-875 cell; Homo sapiens [Chen 2009a]
- A20 cell; Mus musculus [Djerbi 2001]
- AN3CA cell (endometrial carcinoma cell line); Homo sapiens [Chan 2009]
- astrocyte (primary); Homo sapiens [Stegh 2008]
- B16-F10 cell; Mus musculus [Bae 2009]
- BEL-7402 cell; Homo sapiens [Fan 2010]
- beta-TC3 cell (insulinoma cell, treatment with islet-specific cytokine pancreatic derived factor results in elevated enzyme levels which abrogates expression of cyclin-dependent kinase inhibitor 1A); Mus musculus [Burkhardt 2006]
- BJAB cell; Homo sapiens [Essmann 2000]
- blood; Larimichthys crocea [Li 2011]
- blood plasma; Homo sapiens [Wales 2007]
- blood platelet (platelet-derived microparticles); Homo sapiens [Wales 2007]
- bone marrow; Canis lupus familiaris, Mus musculus, Homo sapiens [Sano 2004, Yi 2009, van Raam 2008]
- bone marrow-derived macrophage; Mus musculus [Katao 2014]
- brain; Mus musculus, Rattus norvegicus, Homo sapiens, Macrobrachium nipponense [van de Craen 1997, Ni 1997, Kalm 2009, Du 2009, Teschendorf 2008, Botia 2010, Sun 2017]
- brain (caspase-3 is increased in ischemic brain, in penumbra and core); Rattus norvegicus [Sun 2009]

References:
[Zhivotovsky 1999] Zhivotovsky, B.; Samali, A.; Gahm, A.; Orrenius, S. Caspases: their intracellular localization and translocation during apoptosis (1999), Cell Death Differ., 6, 644-651.
[Garcia-Calvo 1999] Garcia-Calvo, M.; Peterson, E.P.; Rasper, D.M.; Vaillancourt, J.P.; Zamboni, R.; Nicholson, D.W.; Thornberry, N.A. Purification and catalytic properties of human caspase family members (1999), Cell Death Differ., 6, 362-369.
[van de Craen 1997] van de Craen, M.; Vandenabeele, P.; Declercq, W.; van den Brande, I.; van Loo, G.; Molemans, F.; Schotte, P.; van Criekinge, W.; Beyaert, R.; Fiers, W. Characterization of seven murine caspase family members (1997), FEBS Lett., 403, 61-69.
[Talanian 1997] Talanian, R.V.; Quinlan, C.; Trautz, S.; Hackett, M.C.; Mankovich, J.A.; Banach, D.; Ghayur, T.; Brady, K.D.; Wong, W.W. Substrate specificities of caspase family proteases (1997), J. Biol. Chem., 272, 9677-9682.
[Ni 1997] Ni, B.; Wu, X.; Du, Y.; Su, Y.; Hamilton-Byrd, E.; Rockey, P.K.; Rosteck, P.Jr.; Poirier, G.G.; Paul, S.M. Cloning and expression of a rat brain interleukin-1beta-converting enzyme (ICE)-related protease (IRP) and its possible role in apoptosis of cultured cerebellar granule neurons (1997), J. Neurosci., 17, 1561-1569.
[Djerbi 2001] Djerbi, M.; Darreh-Shori, T.; Zhivotovsky, B.; Grandien, A. Characterization of the human FLICE-inhibitory protein locus and comparison of the anti-apoptotic activity of four different FLIP isoforms (2001), Scand. J. Immunol., 54, 180-189.
[Erhadt 1997] Erhadt, P.; Tomaselli, K.J.; Cooper, G.M. Identification of the MDM2 oncoprotein as a substrate for CPP32-like apoptotic proteases (1997), J. Biol. Chem., 272, 15049-15052.
[Krebs 2000] Krebs, J.F.; Srinivasan, A.; Wong, A.M.; Tomaselli, K.J.; Fritz, L.C.; Wu, J.C. Heavy membrane-associated caspase 3: identification, isolation, and characterization (2000), Biochemistry, 39, 16056-16063.
[Essmann 2000] Essmann, F.; Wieder, T.; Otto, A.; Muller, E.C.; Dorken, B.; Daniel, P.T. GDP dissociation inhibitor D4-GDI (Rho-GDI 2), but not the homologous rho-GDI 1, is cleaved by caspase-3 during drug-induced apoptosis (2000), Biochem. J., 346, 777-783.
[Deveraux 1998] Deveraux, Q.L.; Roy, N.; Stennicke, H.R.; Van Arsdale, T.; Zhou, Q.; Srinivasula, S.M.; Alnemri, E.S.; Salvesen, G.S.; Reed, J.C. IAPs block apoptotic events induced by caspase-8 and cytochrome c by direct inhibition of distinct caspases (1998), EMBO J., 17, 2215-2223.
[Burkhardt 2006] Burkhardt, B.R.; Greene, S.R.; White, P.; Wong, R.K.; Brestelli, J.E.; Yang, J.; Robert, C.E.; Brusko, T.M.; Wasserfall, C.H.; Wu, J.; Atkinson, M.A.; Gao, Z.; Kaestner, K.H.; Wolf, B.A. PANDER-induced cell-death genetic networks in islets reveal central role for caspase-3 and cyclin-dependent kinase inhibitor 1A (p21) (2006), Gene, 369, 134-141.
[Okun 2006] Okun, I.; Malarchuk, S.; Dubrovskaya, E.; Khvat, A.; Tkachenko, S.; Kysil, V.; Ilyin, A.; Kravchenko, D.; Prossnitz, E.R.; Sklar, L.; Ivachtchenko, A. Screening for caspase-3 inhibitors: a new class of potent small-molecule inhibitors of caspase-3 (2006), J. Biomol. Screen., 11, 277-285.
[Ganesan 2006a] Ganesan, R.; Mittl, P.R.; Jelakovic, S.; Gruetter, M.G. Extended substrate recognition in caspase-3 revealed by high resolution X-ray structure analysis (2006), J. Mol. Biol., 359, 1378-1388.
[Fang 2006] Fang, B.; Boross, P.I.; Tozser, J.; Weber, I.T. Structural and kinetic analysis of caspase-3 reveals role for S5 binding site in substrate recognition (2006), J. Mol. Biol., 360, 654-666.
[Sano 2004] Sano, J.; Oguma, K.; Kano, R.; Hasegawa, A. Characterization of canine caspase-3 (2004), J. Vet. Med. Sci., 66, 563-567.
[Wales 2007] Wales, S.Q.; Li, B.; Laing, J.M.; Aurelian, L. The herpes simplex virus type 2 gene ICP10PK protects from apoptosis caused by nerve growth factor deprivation through inhibition of caspase-3 activation and XIAP up-regulation (2007), J. Neurochem., 103, 365-379.
[Yi 2009] Yi, J.Y.; Hirabayashi, Y.; Choi, Y.K.; Kodama, Y.; Kanno, J.; Han, J.H.; Inoue, T.; Yoon, B.I. Benzene activates caspase-4 and -12 at the transcription level, without an association with apoptosis, in mouse bone marrow cells lacking the p53 gene (2009), Arch. Toxicol., 83, 795-803.
[van Raam 2008] van Raam, B.J.; Drewniak, A.; Groenewold, V.; van den Berg, T.K.; Kuijpers, T.W. Granulocyte colony-stimulating factor delays neutrophil apoptosis by inhibition of calpains upstream of caspase-3 (2008), Blood, 112, 2046-2054.
[Chan 2009] Chan, Q.K.; Ngan, H.Y.; Ip, P.P.; Liu, V.W.; Xue, W.C.; Cheung, A.N. Tumor suppressor effect of follistatin-like 1 in ovarian and endometrial carcinogenesis: a differential expression and functional analysis (2009), Carcinogenesis, 30, 114-121.
[Danielisova 2009] Danielisova, V.; Gottlieb, M.; Nemethova, M.; Krav?ukova, P.; Domorakova, I.; Mechirova, E.; Burda, J. Bradykinin postconditioning protects pyramidal CA1 neurons against delayed neuronal death in rat hippocampus (2009), Cell. Mol. Neurobiol., 29, 871-878.
[Chen 2009a] Chen, N.; Gong, J.; Chen, X.; Meng, W.; Huang, Y.; Zhao, F.; Wang, L.; Zhou, Q. Caspases and inhibitor of apoptosis proteins in cutaneous and mucosal melanoma: expression profile and clinicopathologic significance (2009), Hum. Pathol., 40, 950-956.
[Jin 2009] Jin, D.; Ojcius, D.M.; Sun, D.; Dong, H.; Luo, Y.; Mao, Y.; Yan, J. Leptospira interrogans induces apoptosis in macrophages via caspase-8- and caspase-3-dependent pathways (2009), Infect. Immun., 77, 799-809.
[Huang 2008b] Huang, H.S.; Lee, E.Y. Protein phosphatase-1 inhibitor-3 is an in vivo target of caspase-3 and participates in the apoptotic response (2008), J. Biol. Chem., 283, 18135-18146.
[Barry 2009] Barry, G.M.; Breakwell, L.; Fragkoudis, R.; Attarzadeh-Yazdi, G.; Rodriguez-Andres, J.; Kohl, A.; Fazakerley, J.K. PKR acts early in infection to suppress Semliki Forest virus production and strongly enhances the type-I interferon response (2009), J. Gen. Virol., 90, 1382-1391.
[Delloye-Bourgeois 2009] Delloye-Bourgeois, C.; Brambilla, E.; Coissieux, M.M.; Guenebeaud, C.; Pedeux, R.; Firlej, V.; Cabon, F.; Brambilla, C.; Mehlen, P.; Bernet, A. Interference with netrin-1 and tumor cell death in non-small cell lung cancer (2009), J. Natl. Cancer Inst., 101, 237-247.
[Kalm 2009] Kalm, M.; Lannering, B.; Bjoerk-Eriksson, T.; Blomgren, K. Irradiation-induced loss of microglia in the young brain (2009), J. Neuroimmunol., 206, 70-75.
[Park 2008] Park, M.J.; Kwon, H.Y.; Lee, E.O.; Lee, H.J.; Ahn, K.S.; Kim, M.O.; Kim, C.H.; Ahn, K.S.; Kim, S.H. DMNQ-S17 inhibits constitutive NF-kappaB activation leading to induction of apoptosis through the activation of caspase-3 in human myeloid leukemia U937 cells (2008), Life Sci., 83, 460-467.
[Shen 2008] Shen, L.; Zeng, S.; Chen, J.; Zhong, M.; Yang, H.; Yao, R.; Shen, H. E1A inhibits the proliferation of human cervical cancer cells (HeLa cells) by apoptosis induction through activation of HER-2/Neu/caspase-3 pathway (2008), Med. Oncol., 25, 222-228.
[Sun 2009] Sun, M.; Zhao, Y.; Gu, Y.; Xu, C. Inhibition of nNOS reduces ischemic cell death through down-regulating calpain and caspase-3 after experimental stroke (2009), Neurochem. Int., 54, 339-346.
[Du 2009] Du, Y.; Li, C.; Hu, W.W.; Song, Y.J.; Zhang, G.Y. Neuroprotection of preconditioning against ischemic brain injury in rat hippocampus through inhibition of the assembly of GluR6-PSD95-mixed lineage kinase 3 signaling module via nuclear and non-nuclear pathways (2009), Neuroscience, 161, 370-380.
[Chen 2009b] Chen, Y.W.; Lin, G.J.; Chia, W.T.; Lin, C.K.; Chuang, Y.P.; Sytwu, H.K. Triptolide exerts anti-tumor effect on oral cancer and KB cells in vitro and in vivo (2009), Oral Oncol., 45, 562-568.
[Bae 2009] Bae, K.H.; Moon, C.W.; Lee, Y.; Park, T.G. Intracellular delivery of heparin complexed with chitosan-g-poly(ethylene glycol) for inducing apoptosis (2009), Pharm. Res., 26, 93-100.
[Bhutia 2009] Bhutia, S.K.; Mallick, S.K.; Maiti, S.; Maiti, T.K. Inhibitory effect of Abrus abrin-derived peptide fraction against Daltons lymphoma ascites model (2009), Phytomedicine, 16, 377-385.
[Stegh 2008] Stegh, A.H.; Kesari, S.; Mahoney, J.E.; Jenq, H.T.; Forloney, K.L.; Protopopov, A.; Louis, D.N.; Chin, L.; DePinho, R.A. Bcl2L12-mediated inhibition of effector caspase-3 and caspase-7 via distinct mechanisms in glioblastoma (2008), Proc. Natl. Acad. Sci. USA, 105, 10703-10708.
[Guerleyen 2009] Guerleyen, H.; Christiansen, H.; Tello, K.; Dudas, J.; Hermann, R.M.; Rave-Fraenk, M.; Hess, C.F.; Ramadori, G.; Saile, B. Irradiation leads to sensitization of hepatocytes to TNF-alpha-mediated apoptosis by upregulation of IkappaB expression (2009), Radiat. Environ. Biophys., 48, 85-94.
[Teschendorf 2008] Teschendorf, P.; Vogel, P.; Wippel, A.; Krumnikl, J.J.; Spoehr, F.; Boettiger, B.W.; Popp, E. The effect of intracerebroventricular application of the caspase-3 inhibitor zDEVD-FMK on neurological outcome and neuronal cell death after global cerebral ischaemia due to cardiac arrest in rats (2008), Resuscitation, 78, 85-91.
[Coiras 2008] Coiras, M.; Lopez-Huertas, M.R.; Mateos, E.; Alcami, J. Caspase-3-mediated cleavage of p65/RelA results in a carboxy-terminal fragment that inhibits IkappaBalpha and enhances HIV-1 replication in human T lymphocytes (2008), Retrovirology, 5, 109.
[Cao 2010] Cao, H.; Qian, H.; Xu, W.; Zhu, W.; Zhang, X.; Chen, Y.; Wang, M.; Yan, Y.; Xie, Y. Mesenchymal stem cells derived from human umbilical cord ameliorate ischemia/reperfusion-induced acute renal failure in rats (2010), Biotechnol. Lett., 32, 725-732.
[Dia 2010] Dia, V.P.; Mejia, E.G. Lunasin promotes apoptosis in human colon cancer cells by mitochondrial pathway activation and induction of nuclear clusterin expression (2010), Cancer Lett., 295, 44-53.
[Djordjevic 2010] Djordjevic, V.V.; Stojanovic, I.; Stankovic-Ferlez, D.; Ristic, T.; Lazarevic, D.; Cosic, V.; Djordjevic, V.B. Plasma nitrite/nitrate concentrations in patients with schizophrenia (2010), Clin. Chem. Lab. Med., 48, 89-94.
[Fouad 2010] Fouad, A.A.; Al-Sultan, A.I.; Yacoubi, M.T.; Gomaa, W. Ameliorative effects of telmisartan in diabetic rats with indomethacin-induced gastric ulceration (2010), Eur. J. Pharmacol., 637, 162-170.
[Aghazadeh 2011] Aghazadeh, S.; Amini, R.; Yazdanparast, R.; Ghaffari, S.H. Anti-apoptotic and anti-inflammatory effects of Silybum marianum in treatment of experimental steatohepatitis (2011), Exp. Toxicol. Pathol., 63, 569-574.
[Chang 2010] Chang, C.H.; Chen, C.Y.; Chiou, J.Y.; Peng, R.Y.; Peng, C.H. Astaxanthine secured apoptotic death of PC12 cells induced by beta-amyloid peptide 25-35: its molecular action targets (2010), J. Med. Food, 13, 548-556.
[Chopra 2010] Chopra, K.; Tiwari, V.; Arora, V.; Kuhad, A. Sesamol suppresses neuro-inflammatory cascade in experimental model of diabetic neuropathy (2010), J. Pain, 11, 950-957.
[Bagchi 2010] Bagchi, P.; Dutta, D.; Chattopadhyay, S.; Mukherjee, A.; Halder, U.C.; Sarkar, S.; Kobayashi, N.; Komoto, S.; Taniguchi, K.; Chawla-Sarkar, M. Rotavirus nonstructural protein 1 suppresses virus-induced cellular apoptosis to acilitate viral growth by activating the cell survival pathways during early stages of infection (2010), J. Virol., 84, 6834-6845.
[Chok 2010] Chok, M.K.; Conti, M.; Almolki, A.; Ferlicot, S.; Loric, S.; Duerrbach, A.; Benoit, G.; Droupy, S.; Eschwege, P. Renoprotective potency of amifostine in rat renal ischaemia-reperfusion (2010), Nephrol. Dial. Transplant., 25, 3845-3851.
[Fujikawa 2010] Fujikawa, D.G.; Zhao, S.; Ke, X.; Shinmei, S.S.; Allen, S.G. Mild as well as severe insults produce necrotic, not apoptotic, cells: evidence from 60-min seizures (2010), Neurosci. Lett., 469, 333-337.
[Botia 2010] Botia, B.; Jolivel, V.; Burel, D.; Le Joncour, V.; Roy, V.; Naassila, M.; Benard, M.; Fournier, A.; Vaudry, H.; Vaudry, D. Neuroprotective Effects of PACAP Against Ethanol-Induced Toxicity in the Developing Rat Cerebellum (2010), Neurotox. Res., 19, 423-434.
[Glazer 2010] Glazer, E.S.; Kaluarachchi, W.D.; Massey, K.L.; Zhu, C.; Curley, S.A. Bioengineered arginase I increases caspase-3 expression of hepatocellular and pancreatic carcinoma cells despite induction of argininosuccinate synthetase-1 (2010), Surgery, 148, 310-318.
[Fan 2010] Fan, L.L.; Sun, G.P.; Wei, W.; Wang, Z.G.; Ge, L.; Fu, W.Z.; Wang, H. Melatonin and doxorubicin synergistically induce cell apoptosis in human hepatoma cell lines (2010), World J. Gastroenterol., 16, 1473-1481.
[Wang 2010a] Wang, Z.; Watt, W.; Brooks, N.A.; Harris, M.S.; Urban, J.; Boatman, D.; McMillan, M.; Kahn, M.; Heinrikson, R.L.; Finzel, B.C.; Wittwer, A.J.; Blinn, J.; Kamtekar, S.; Tomasselli, A.G. Kinetic and structural characterization of caspase-3 and caspase-8 inhibition by a novel class of irreversible inhibitors (2010), Biochim. Biophys. Acta, 1804, 1817-1831.
[Luo 2010] Luo, M.; Lu, Z.; Sun, H.; Yuan, K.; Zhang, Q.; Meng, S.; Wang, F.; Guo, H.; Ju, X.; Liu, Y.; Ye, T.; Lu, Z.; Zhai, Z. Nuclear entry of active caspase-3 is facilitated by its p3-recognition-based specific cleavage activity (2010), Cell Res., 20, 211-222.
[Wu 2011] Wu, Y.; Wang, D.; Wang, X.; Wang, Y.; Ren, F.; Chang, D.; Chang, Z.; Jia, B. Caspase 3 is activated through caspase 8 instead of caspase 9 during H2O2-induced apoptosis in HeLa cells (2011), Cell. Physiol. Biochem., 27, 539-546.
[Chen 2011] Chen, G.; Gao, H.; Tang, J.; Huang, Y.; Chen, Y.; Wang, Y.; Zhao, H.; Lin, H.; Xie, Q.; Hong, K.; Li, J.; Yao, X. Benzamides and quinazolines from a mangrove actinomycetes Streptomyces sp. (No. 061316) and their inhibiting caspase-3 catalytic activity in vitro (2011), Chem. Pharm. Bull., 59, 447-451.
[Edelmann 2011] Edelmann, B.; Bertsch, U.; Tchikov, V.; Winoto-Morbach, S.; Perrotta, C.; Jakob, M.; Adam-Klages, S.; Kabelitz, D.; Schuetze, S. Caspase-8 and caspase-7 sequentially mediate proteolytic activation of acid sphingomyelinase in TNF-R1 receptosomes (2011), EMBO J., 30, 379-394.
[Li 2011] Li, M.; Ding, Y.; Mu, Y.; Ao, J.; Chen, X. Molecular cloning and characterization of caspase-3 in large yellow croaker (Pseudosciaena crocea) (2011), Fish Shellfish Immunol., 30, 910-916.
[Wang 2010b] Wang, X.H.; Zhang, L.; Mitch, W.E.; LeDoux, J.M.; Hu, J.; Du, J. Caspase-3 cleaves specific 19 S proteasome subunits in skeletal muscle stimulating proteasome activity (2010), J. Biol. Chem., 285, 21249-21257.
[Du 2012] Du, R.H.; Cui, J.T.; Wang, T.; Zhang, A.H.; Tan, R.X. Trichothecin induces apoptosis of HepG2 cells via caspase-9 mediated activation of the mitochondrial death pathway (2012), Toxicon, 59, 143-150.
[Talebizadeh 2015] Talebizadeh, N.; Yu, Z.; Kronschlaeger, M.; Hallboeoek, F.; Soederberg, P. Specific spatial distribution of caspase-3 in normal lenses (2015), Acta Ophthalmol., 93, 289-292.
[Katao 2014] Katao, Y.; Shishido, M.; Inami, K.; Matsumoto, N.; Sawai, H. An inhibitory role for caspase-3 at the late stage of RANKL-induced osteoclast differentiation in RAW264 cells and mouse bone marrow macrophages (2014), Cell Biol. Int., 38, 723-728.
[Fernandez 2015] Fernandez, M.B.; Daleo, G.R.; Guevara, M.G. Isolation and characterization of a Solanum tuberosum subtilisin-like protein with caspase-3 activity (StSBTc-3) (2015), Plant Physiol. Biochem., 86, 137-146.
[Sandhu 2017] Sandhu, P.; Naeem, M.M.; Lu, C.; Kumarathasan, P.; Gomes, J.; Basak, A. Ser422 phosphorylation blocks human Tau cleavage by caspase-3 Biochemical implications to Alzheimers Disease (2017), Bioorg. Med. Chem. Lett., 27, 642-652 .
[Xu 2016] Xu, J.; Jiang, S.; Li, Y.; Li, M.; Cheng, Q.; Zhao, D.; Yang, B.; Jia, Z.; Wang, L.; Song, L. Caspase-3 serves as an intracellular immune receptor specific for lipopolysaccharide in oyster Crassostrea gigas (2016), Dev. Comp. Immunol., 61, 1-12 .
[Sun 2017] Sun, S.; Xuan, F.; Fu, H.; Zhu, J.; Ge, X.; Wu, X. Molecular cloning, characterization and expression analysis of caspase-3 from the oriental river prawn, Macrobrachium nipponense when exposed to acute hypoxia and reoxygenation (2017), Fish Shellfish Immunol., 62, 291-302 .
[Perez-Lopez 2016] Perez-Lopez, A.M.; Soria-Gila, M.L.; Marsden, E.R.; Lilienkampf, A.; Bradley, M. Fluorogenic substrates for in situ monitoring of caspase-3 activity in live cells (2016), PLoS ONE, 11, e0153209 .
[Dick 2015] Dick, S.A.; Chang, N.C.; Dumont, N.A.; Bell, R.A.; Putinski, C.; Kawabe, Y.; Litchfield, D.W.; Rudnicki, M.A.; Megeney, L.A. Caspase 3 cleavage of Pax7 inhibits self-renewal of satellite cells (2015), Proc. Natl. Acad. Sci. USA, 112, E5246-E5252 .